# Tesk2 (testis associated actin remodelling kinase 2)

Organism: Rattus norvegicus
Source: PhosphoSitePlus kinase-substrate dataset
Notation: residue and position, then seven residues on each side, with modifiable residues in lower case

Substrates (1):
- Cfl1 (cofilin 1): S3 _____MAsGVAVsDG (in vivo and in vitro)
